Organism: Arabidopsis thaliana
Category: Metabolite Pathway / Metabolic

Description
Cytokinins (CK) are a class of plant growth substances (phytohormones) that promote cell division, or cytokinesis, in plant roots and shoots. They are involved primarily in cell growth and differentiation, but also affect apical dominance, axillary bud growth, and leaf senescence. Zeatin is an adenine-type cytokinin . The synthesis of cis-type cytokinins is carried out in the cytosol through prenylation of tRNA molecules and dimethylallyl diphosphate precursors provided through the mevalonate pathway. Hormonal homeostasis is thought to be maintained by glucosylation that inactivates cytokinins. N-glucosylation is irreversible and is hypothesized to be involved with detoxification. Only the enzymes that catalyze the first and last steps of this pathway have been elucidated (all predicted enzymes are coloured orange in the image). First, tRNA dimethylallyltransferase transfers a dimethylallyl group onto the adenine at position 37 in tRNAs that have uridine-starting codons. It requires a magnesium ion as a cofactor. Second, the predicted enzyme cis-Hydroxy-prenyl-tRNA catalyzes a reaction whereby N6-dimethylallyladenosine37 in tRNA is converted into cis-hydroxy-prenyl-tRNA. Third, the predicted enzyme cZRMP synthase catalyzes a reaction whereby cis-hydroxy-prenyl-tRNA is converted into cis-zeatin riboside monophosphate (cZRMP). Fourth, the predicted enzyme cis-Zeatin riboside synthase catalyzes a reaction whereby cis-zeatin riboside monophosphate (cZRMP) is converted into cis-zeatin riboside. Fifth, the predicted enzyme cis-Zeatin synthase catalyzes whereby cis-zeatin riboside is converted into cis-zeatin. Sixth, cytokinin UDP glycosyltransferase catalyzes the two different reactions whereby cis-zeatin is converted into either cis-zeatin-9-N-glucoside or cis-zeatin-7-N-glucoside.

Steps
1. Dimethylallylpyrophosphate + an adenosine37 in tRNA => Pyrophosphate + N6-dimethylallyladenosine37 in tRNA; catalysed by tRNA dimethylallyltransferase (IPT2); EC 2.5.1.75; in Cytosol
2. Oxygen + reduced electron acceptor + N6-dimethylallyladenosine37 in tRNA => cis-hydroxy-prenyl-tRNA + oxidized electron acceptor + Water; catalysed by cis-hydroxy-prenyl-tRNA (?); in Cytosol
3. cis-hydroxy-prenyl-tRNA => cis-zeatin riboside monophosphate; catalysed by cZRMP synthase (?); in Cytosol
4. cis-zeatin riboside monophosphate + Water => Phosphate + cis-zeatin riboside; catalysed by cis-zeatin riboside synthase (?); in Cytosol
5. cis-zeatin riboside + Water => Cis-zeatin + D-ribofuranose; catalysed by cis-zeatin synthase (?); in Cytosol
6. Cis-zeatin + Uridine diphosphate glucose => Hydrogen Ion + Uridine 5'-diphosphate + Cis-zeatin-9-N-glucoside; catalysed by cytokinin UDP glycosyltransferase (UGT76C1); EC 2.4.1.-; in Cytosol
7. Cis-zeatin + Uridine diphosphate glucose => Cis-zeatin-7-N-glucoside + Hydrogen Ion + Uridine 5'-diphosphate; catalysed by cytokinin UDP glycosyltransferase (UGT76C1); in Cytosol

Linked pathways
mevalonate pathway via Dimethylallylpyrophosphate

Proteins
tRNA dimethylallyltransferase (IPT2, Q9ZUX7); cytokinin UDP glycosyltransferase (UGT76C1, Q9FI99); cis-zeatin riboside synthase (?, Z0Z000); cZRMP synthase (?, Z0Z000); cis-zeatin synthase (?, Z0Z000); cis-hydroxy-prenyl-tRNA (?, Z0Z000)

Metabolites
Cis-zeatin; Cis-zeatin-7-N-glucoside; Cis-zeatin-9-N-glucoside; D-ribofuranose; Dimethylallylpyrophosphate; Hydrogen Ion; N6-dimethylallyladenosine37 in tRNA; Oxygen; Phosphate; Pyrophosphate; Uridine 5'-diphosphate; Uridine diphosphate glucose; Water; an adenosine37 in tRNA; cis-hydroxy-prenyl-tRNA; cis-zeatin riboside; cis-zeatin riboside monophosphate; oxidized electron acceptor; reduced electron acceptor

References
PMID 11999372, PMID 14726522, PMID 15342621, PMID 11313355, PMID 10617197, PMID 10470850, PMID 27862469, PMID 14593172

Pathway: cis-Zeatin-N-Glucoside Biosynthesis (SMP0012067, PW012929)